Pathway: Calvin cycle
Organism: Monoraphidium minutum (Green microalga) (Selenastrum minutum)

Class: Carbohydrate biosynthesis

Member: Phosphoribulokinase, 40 kDa subunit, UniProt P25933, EC 2.7.1.19
  D-ribulose 5-phosphate + ATP = D-ribulose 1,5-bisphosphate + ADP + H(+) [RHEA:19365]
Member: Phosphoribulokinase, 41 kDa subunit, UniProt P25934, EC 2.7.1.19
  D-ribulose 5-phosphate + ATP = D-ribulose 1,5-bisphosphate + ADP + H(+) [RHEA:19365]
